Regulated operon: cotC
Species: Bacillus subtilis 168
Database: DBTBS 4.1

Genes
Genes Synonyms Direction Genome position Function COG ID
cotC
- 1904995..1905195

 

Operon evidence: Genome analysis
Reference:

Promoters

Binding factor Regulation Location Absolute position Binding seq.(cis-element) Experimental evidence
GerE Positive -141:-126 1905347..1905362 CGTTTGGGCCGATGAA Zheng L, et al. (1992): GS FT RO
GerE Positive -77:-56 1905277..1905298 ATCATTTGGACAGCCCTTTTTT Zheng L, et al. (1992): GS FT RO
SigK Promoter -41:+6 1905216..1905262 AACTGTCCAAGCCGCAAAATCTACTCGCCGTATAATAAAGCGTAGTA Zheng L, et al. (1992): PE
Zheng LB & Losick R (1990): PE RG DP
SpoIIID Negative -86:-16 1905237..1905307 TCTTTTTCTATCATTTGGACAGCCCTTTTTTCCTTCTATGATTTTAACTGTCCAAGCCGCAAAATCTACTC Ichikawa H, et al. (2000): GS FT

Terminator

Terminator sequence Absolute position Position from stop codon Free energy [kcal/mol] Downstream of
TTTCCCCCGGCTATTGCCGGGTCTTTTTTGTTTGTGCA
     >>>>>>    <<<<<<
1904947..1904962
33..48
-13.5
cotC
